A KEGG ortholog group

Reactions catalysed:
- 2 trans,trans-Farnesyl diphosphate <=> Diphosphate + Presqualene diphosphate (R00702)
- 2 trans,trans-Farnesyl diphosphate <=> 4,4'-Diapophytoene + 2 Diphosphate (R07652)
- Presqualene diphosphate <=> 4,4'-Diapophytoene + Diphosphate (R09793)

Pathways:
- Carotenoid biosynthesis (map00906)
- Metabolic pathways (map01100)
- Biosynthesis of secondary metabolites (map01110)

Modules:
- Staphyloxanthin biosynthesis, bacteria, farnesyl-PP => staphyloxanthin (M01038)

Functional classification:
- KEGG Orthology (KO) > Brite Hierarchies > Protein families: metabolism > Prenyltransferases
- Enzymes > 2. Transferases > 2.5  Transferring alkyl or aryl groups, other than methyl groups > 2.5.1  Transferring alkyl or aryl groups, other than methyl groups (only sub-subclass identified to date) > 2.5.1.96  this ortholog
- Prenyltransferases > Terpene biosynthesis > Squalene/phytoene synthase

Name of this ortholog: 4,4'-diapophytoene synthase
KEGG ortholog K10208
Symbol: crtM
EC: 2.5.1.96

Cross-references:
- COG: COG1562

References:
- Wieland B et al. Genetic and biochemical analyses of the biosynthesis of the yellow carotenoid 4,4'-diaponeurosporene of Staphylococcus aureus. J Bacteriol 176:7719-26 (1994) PMID:8002598
- Ku B et al. Preparation, characterization, and optimization of an in vitro C30 carotenoid pathway. Appl Environ Microbiol 71:6578-83 (2005) doi:10.1128/AEM.71.11.6578-6583.2005
